Pathway figure: Chloroplast lipid biosynthesis is fine-tuned to thylakoid membrane remodeling during light acclimation
Paper: Chloroplast lipid biosynthesis is fine-tuned to thylakoid membrane remodeling during light acclimation. Linhui Yu, et al. Plant Physiol. 2021 Jan;185(1):94-107. PMC8133659, F9

Caption: A working model for the role of lipid metabolism in plant acclimation to different growth light levels. Growth under LL or HL promotes thylakoid stacking or unstacking, respectively. These changes in thylakoid architecture alter cellular demands for fatty acids, which trigger post-translational mechanisms that regulate ACCase activity and hence fatty acid synthesis. In addition, long-term changes in growth light levels also modulate fatty acid flow through two parallel pathways of glycerolipid assembly, with LL promoting the plastid but suppressing the eukaryotic pathway, whereas HL causes opposite effects on fatty acid flux through the two pathways. Growth under HL conditions enhances TAG synthesis in the chloroplast and the ER, manifested as increased accumulation of lipid droplets in both compartments. The increased TAG accumulation in HL may increase fatty acid flux toward the peroxisomal β-oxidation pathway. Blue and red arrows indicate increased or decreased enzymatic and pathway activities, respectively, under LL or HL compared with those under NL growth conditions. Dash arrows indicate limited pathway activities. Question marks denote the steps that remain to be experimentally verified. Chl, chloroplast; FA, fatty acid; FAS, fatty acid synthase; GL, glycolipid; PL, phospholipid.
